RWDD3: pathway-derived functional interactions
Reactome functional interaction network. Organism: Homo sapiens.

- RWDD3 acts on [activation] SAE1, SUMO1, UBA2, UBE2I.